Organism: Pyricularia oryzae (strain 70-15 / ATCC MYA-4617 / FGSC 8958) (Rice blast fungus) (Magnaporthe oryzae)

Member: Cytosolic neutral trehalase, gene NTH1, UniProt O42622, EC 3.2.1.28
  alpha,alpha-trehalose + H2O = alpha-D-glucose + beta-D-glucose [RHEA:32675]
  Cofactors: Ca(2+)
  Location: Cytoplasm
  Function: Hydrolyzes intracellular trehalose to glucose (By similarity). Plays a role in pathogenicity, specifically in proliferation of invasive hyphae in rice blast disease (PubMed:12514128).
  Evidence for the pathway: curator inference

Pathway: Carbohydrate degradation in Pyricularia oryzae (strain 70-15 / ATCC MYA-4617 / FGSC 8958) (Rice blast fungus) (Magnaporthe oryzae).
